Relations of Homo sapiens RAB30 in Comparative Toxicogenomics Database, through Pathway Commons
Gene-to-gene relations here were derived automatically, often by joining two papers through a shared chemical. They need not mean that one gene acts on the other.

RAB30 has its expression controlled by ESR2 [PMID 16849584]; TGFB1 [PMID 30165855].
RAB30 has its state changed by ABCB1 [PMID 25728017, 28903495]; ALAD [PMID 16341691, 19515364, 20510440, 28903495, 30025905, 30081045]; ALDH2 [PMID 28212632, 28903495]; AQP7 [PMID 11972053, 32406909]; AQP9 [PMID 11972053, 19341753, 32406909]; AS3MT [PMID 28537708, 32406909]; BACH1 [PMID 28903495, 36096218]; CTSL [PMID 23968587, 32406909]; GCLM [PMID 25728017, 28903495]; GSTO1 [PMID 16930657, 32406909]; GSTT1 [PMID 25728017, 28903495]; HECTD4 [PMID 28212632, 28903495]; MT2A [PMID 22005883, 28903495]; MYL2 [PMID 28212632, 28903495]; PNP [PMID 12928150, 19248796, 32406909]; SLC11A2 [PMID 25483413, 28903495]; SLC4A7 [PMID 17687451, 28903495]; SLCO1B1 [PMID 16479312, 32406909]; STIM1 [PMID 24953315, 28903495]; TRPC1 [PMID 24953315, 28903495]; VDR [PMID 19515364, 20692022, 23433214, 28903495].
RAB30 is affected by 1-chloro-2,4-dinitrobenzene; 17beta-estradiol [PMID 16849584, 21185374, 21826169, 30165855, 32622090]; 2,3,7,8-tetrachlorodibenzodioxine [PMID 19770486, 21215274, 22574217, 23238561, 26377647, 29704546]; N(alpha)-methyl-L-tryptophan [PMID 31054353]; N-methyl-4-phenylpyridinium [PMID 24810058]; afimoxifene [PMID 16849584]; aflatoxin B1 [PMID 19770486, 27153756]; arsenite(3-) [PMID 32406909]; benzo[a]pyrene [PMID 27901495]; benzo[a]pyrene diol epoxide I [PMID 20382639]; cisplatin [PMID 27392435]; doxorubicin [PMID 29803840]; ethyl methanesulfonate [PMID 23649840]; formaldehyde [PMID 23649840]; fulvestrant [PMID 16849584]; gallic acid [PMID 34408198]; hydralazine [PMID 17183730]; hydroquinone [PMID 31256213]; lead(0) [PMID 28903495]; leflunomide [PMID 24136188, 28988120]; methotrexate [PMID 24449571]; methyl methanesulfonate [PMID 23649840]; methylmercury chloride [PMID 28001369]; nickel atom [PMID 23195993]; paracetamol [PMID 26690555, 29246445].
RAB30 is affected by phenylmercury acetate [PMID 26272509]; potassium chromate [PMID 22714537]; potassium dichromate [PMID 23718831]; sodium arsenite [PMID 34032870]; sunitinib [PMID 31533062]; trichostatin A [PMID 24935251, 26272509]; urethane [PMID 28818685]; valproic acid [PMID 17183730, 24935251, 28001369, 29154799].
RAB30 is in a complex with G3BP1.